# piridronic acid
Type: synthetic organic

Targets:
- farnesyl diphosphate synthase [FDPS] (inhibitor, inhibition; pKi 8.3; human; PMID 18327899)
- farnesyl diphosphate synthase [FDPS] (inhibitor, inhibition; pIC50 6.6; human; PMID 18327899)
- farnesyl diphosphate synthase [FDPS] (inhibitor, inhibition; pKi 7.4; human; PMID 18327899)
- farnesyl diphosphate synthase [FDPS] (inhibitor, inhibition; pIC50 7.5; human; PMID 18327899)